MNXR203179: reaction in the MetaNetX namespace

Reaction: tRNA(Arg) + tRNA(Trp) + cyclo(L-arginyl-L-tryptophyl) = L-Tryptophanyl-tRNA(Trp) + L-Arginyl-tRNA(Arg)
Not balanced or not checked.
Compounds:
- tRNA(Arg) (MNXM1091268; rheaG:9658)
- tRNA(Trp) (MNXM1091281; rheaG:9671)
- cyclo(L-arginyl-L-tryptophyl) (MNXM1411636; chebi:231323), C17H23N6O2, charge 1, SMILES NC(=[NH2+])NCCC[C@@H]1NC(=O)[C@H](CC2=CNC3=C2C=CC=C3)NC1=O
- L-Tryptophanyl-tRNA(Trp) (MNXM741200; biggM:trptrna), C21H22N7O4*, charge 0, SMILES [*]CC1OC(N2C=NC3=C2N=CN=C3N)C(OC(=O)C(N)CC2=CNC3=C2C=CC=C3)C1O
- L-Arginyl-tRNA(Arg) (MNXM741229; biggM:argtrna), C16H26N9O4*, charge 2, SMILES [*]CC1OC(N2C=NC3=C2N=CN=C3N)C(OC(=O)C([NH3+])CCCNC(N)=[NH2+])C1O

The same reaction in each source database:
- Rhea 80411: L-tryptophyl-tRNA(Trp) + L-arginyl-tRNA(Arg) = cyclo(L-arginyl-L-tryptophyl) + tRNA(Trp) + tRNA(Arg) + H(+)
